uroporphyrinogen decarboxylase
Rhea reaction RHEA:19865 (part 1 of 2)

Enzyme classification: EC 4.1.1.37, uroporphyrinogen decarboxylase
Equation: uroporphyrinogen III + 4 H(+) = coproporphyrinogen III + 4 CO2
Left side:
- uroporphyrinogen III [uroporphyrinogen III(8−)]: CHEBI:57308; formula C40H36N4O16, charge -8; SMILES O=C([O-])CCc1c2[nH]c(c1CC(=O)[O-])Cc1[nH]c(c(CC(=O)[O-])c1CCC(=O)[O-])Cc1[nH]c(c(CC(=O)[O-])c1CCC(=O)[O-])Cc1[nH]c(c(CCC(=O)[O-])c1CC(=O)[O-])C2
- 4 x H(+) [hydron]: CHEBI:15378; formula H, charge 1; SMILES [H+]
Right side:
- coproporphyrinogen III [coproporphyrinogen III(4−)]: CHEBI:57309; formula C36H40N4O8, charge -4; SMILES Cc1c2[nH]c(c1CCC(=O)[O-])Cc1[nH]c(c(CCC(=O)[O-])c1C)Cc1[nH]c(c(CCC(=O)[O-])c1C)Cc1[nH]c(c(C)c1CCC(=O)[O-])C2
- 4 x CO2 [carbon dioxide]: CHEBI:16526; formula CO2, charge 0; SMILES O=C=O
Reaction SMILES (left to right): O=C([O-])CCC1=C2CC3=C(CCC(=O)[O-])C(CC(=O)[O-])=C(CC4=C(CC(=O)[O-])C(CCC(=O)[O-])=C(CC5=C(CC(=O)[O-])C(CCC(=O)[O-])=C(CC(=C1CC(=O)[O-])N2)N5)N4)N3.[H+].[H+].[H+].[H+]>>CC1=C2CC3=C(C)C(CCC(=O)[O-])=C(CC4=C(CCC(=O)[O-])C(C)=C(CC5=C(CCC(=O)[O-])C(C)=C(CC(=C1CCC(=O)[O-])N2)N5)N4)N3.O=C=O.O=C=O.O=C=O.O=C=O
Status: approved, chemically balanced.
Gene Ontology function: GO:0004853 uroporphyrinogen decarboxylase activity
Cross-references: Reactome R-HSA-189425.3; EcoCyc UROGENDECARBOX-RXN; MetaCyc UROGENDECARBOX-RXN; KEGG R03197

Enzymes curated in Swiss-Prot (514 proteins, 512 organisms):
- Homo sapiens (Human): UROD, Uroporphyrinogen decarboxylase (P06132; physiological direction left-to-right; experimental; PMID:11069625, PMID:14633982, PMID:18004775, PMID:21668429)
- Saccharomyces cerevisiae (strain ATCC 204508 / S288c) (Baker's yeast): HEM12, Uroporphyrinogen decarboxylase (P32347; experimental; PMID:2180703)
- Acidiphilium cryptum (strain JF-5): hemE, Uroporphyrinogen decarboxylase (A5G1D5; by sequence model)
- Acidothermus cellulolyticus (strain ATCC 43068 / DSM 8971 / 11B): hemE, Uroporphyrinogen decarboxylase (A0LUP4; by sequence model)
- Acidovorax ebreus (strain TPSY) (Diaphorobacter sp. (strain TPSY)): hemE, Uroporphyrinogen decarboxylase (B9MGH2; by sequence model)
- Acidovorax sp. (strain JS42): hemE, Uroporphyrinogen decarboxylase (A1WCJ3; by sequence model)
- Acinetobacter baumannii (strain AB0057): hemE, Uroporphyrinogen decarboxylase (B7I451; by sequence model)
- Acinetobacter baumannii (strain AB307-0294): hemE, Uroporphyrinogen decarboxylase (B7GZK6; by sequence model)
- Acinetobacter baumannii (strain ACICU): hemE, Uroporphyrinogen decarboxylase (B2HVF8; by sequence model)
- Acinetobacter baumannii (strain ATCC 17978 / DSM 105126 / CIP 53.77 / LMG 1025 / NCDC KC755 / 5377): hemE, Uroporphyrinogen decarboxylase (A3M795; by sequence model)
- Acinetobacter baumannii (strain AYE): hemE, Uroporphyrinogen decarboxylase (B0VBT2; by sequence model)
- Acinetobacter baumannii (strain SDF): hemE, Uroporphyrinogen decarboxylase (B0VUQ9; by sequence model)
- Acinetobacter baylyi (strain ATCC 33305 / BD413 / ADP1): hemE, Uroporphyrinogen decarboxylase (Q6F9M1; by sequence model)
- Actinobacillus pleuropneumoniae serotype 3 (strain JL03): hemE, Uroporphyrinogen decarboxylase (B0BS17; by sequence model)
- Actinobacillus pleuropneumoniae serotype 5b (strain L20): hemE, Uroporphyrinogen decarboxylase (A3MYI4; by sequence model)
- Actinobacillus pleuropneumoniae serotype 7 (strain AP76): hemE, Uroporphyrinogen decarboxylase (B3GZV2; by sequence model)
- Actinobacillus succinogenes (strain ATCC 55618 / DSM 22257 / CCUG 43843 / 130Z): hemE, Uroporphyrinogen decarboxylase (A6VQT2; by sequence model)
- Aeromonas salmonicida (strain A449): hemE, Uroporphyrinogen decarboxylase (A4SJ51; by sequence model)
- Agrobacterium fabrum (strain C58 / ATCC 33970) (Agrobacterium tumefaciens (strain C58)): hemE, Uroporphyrinogen decarboxylase (Q8UBL6; by sequence model)
- Albidiferax ferrireducens (strain ATCC BAA-621 / DSM 15236 / T118) (Rhodoferax ferrireducens): hemE, Uroporphyrinogen decarboxylase (Q220I2; by sequence model)
- Alcanivorax borkumensis (strain ATCC 700651 / DSM 11573 / NCIMB 13689 / SK2): hemE, Uroporphyrinogen decarboxylase (Q0VMC3; by sequence model)
- Aliarcobacter butzleri (strain RM4018) (Arcobacter butzleri): hemE, Uroporphyrinogen decarboxylase (A8EVQ3; by sequence model)
- Aliivibrio fischeri (strain ATCC 700601 / ES114) (Vibrio fischeri): hemE, Uroporphyrinogen decarboxylase (Q5E249; by sequence model)
- Aliivibrio fischeri (strain MJ11) (Vibrio fischeri): hemE, Uroporphyrinogen decarboxylase (B5FC78; by sequence model)
- Aliivibrio salmonicida (strain LFI1238) (Vibrio salmonicida (strain LFI1238)): hemE, Uroporphyrinogen decarboxylase (B6ENB7; by sequence model)
- Alkalilimnicola ehrlichii (strain ATCC BAA-1101 / DSM 17681 / MLHE-1): hemE, Uroporphyrinogen decarboxylase (Q0A4Y2; by sequence model)
- Anaeromyxobacter dehalogenans (strain 2CP-C): hemE, Uroporphyrinogen decarboxylase (Q2IPY2; by sequence model)
- Anaeromyxobacter sp. (strain Fw109-5): hemE, Uroporphyrinogen decarboxylase (A7H9E0; by sequence model)
- Aquifex aeolicus (strain VF5): hemE, Uroporphyrinogen decarboxylase (O66667; by sequence model)
- Arabidopsis thaliana (Mouse-ear cress): HEME2, Uroporphyrinogen decarboxylase 2, chloroplastic (O22886); HEME1, Uroporphyrinogen decarboxylase 1, chloroplastic (Q93ZB6)
- Aromatoleum aromaticum (strain DSM 19018 / LMG 30748 / EbN1) (Azoarcus sp. (strain EbN1)): hemE, Uroporphyrinogen decarboxylase (Q5P4Q4; by sequence model)
- Arthrobacter sp. (strain FB24): hemE, Uroporphyrinogen decarboxylase (A0JYN1; by sequence model)
- Azoarcus olearius: hemE, Uroporphyrinogen decarboxylase (A1KCN9; by sequence model)
- Azotobacter vinelandii (strain DJ / ATCC BAA-1303): hemE, Uroporphyrinogen decarboxylase (C1DHQ1; by sequence model)
- Bacillus anthracis: hemE, Uroporphyrinogen decarboxylase (Q81U23; by sequence model)
- Bacillus cereus (strain AH187): hemE, Uroporphyrinogen decarboxylase (B7HZJ8; by sequence model)
- Bacillus cereus (strain AH820): hemE, Uroporphyrinogen decarboxylase (B7JDM6; by sequence model)
- Bacillus cereus (strain ATCC 10987 / NRS 248): hemE, Uroporphyrinogen decarboxylase (Q73C99; by sequence model)
- Bacillus cereus (strain ATCC 14579 / DSM 31 / CCUG 7414 / JCM 2152 / NBRC 15305 / NCIMB 9373 / NCTC 2599 / NRRL B-3711): hemE, Uroporphyrinogen decarboxylase (Q81GW6; by sequence model)
- Bacillus cereus (strain B4264): hemE, Uroporphyrinogen decarboxylase (B7HGF9; by sequence model)
- Bacillus cereus (strain G9842): hemE, Uroporphyrinogen decarboxylase (B7IKE2; by sequence model)
- Bacillus cereus (strain ZK / E33L): hemE, Uroporphyrinogen decarboxylase (Q63ES5; by sequence model)
- Bacillus cytotoxicus (strain DSM 22905 / CIP 110041 / 391-98 / NVH 391-98): hemE, Uroporphyrinogen decarboxylase (A7GM02; by sequence model)
- Bacillus mycoides (strain KBAB4) (Bacillus weihenstephanensis): hemE, Uroporphyrinogen decarboxylase (A9VI98; by sequence model)
- Bacillus pumilus (strain SAFR-032): hemE, Uroporphyrinogen decarboxylase (A8FBM5; by sequence model)
- Bacillus subtilis (strain 168): hemE, Uroporphyrinogen decarboxylase (P32395)
- Bacillus thuringiensis (strain Al Hakam): hemE, Uroporphyrinogen decarboxylase (A0RAS3; by sequence model)
- Bacillus thuringiensis subsp. konkukian (strain 97-27): hemE, Uroporphyrinogen decarboxylase (Q6HM98; by sequence model)
- Bacillus velezensis (strain DSM 23117 / BGSC 10A6 / LMG 26770 / FZB42) (Bacillus amyloliquefaciens subsp. plantarum): hemE, Uroporphyrinogen decarboxylase (A7Z323; by sequence model)
- Bordetella bronchiseptica (strain ATCC BAA-588 / NCTC 13252 / RB50) (Alcaligenes bronchisepticus): hemE, Uroporphyrinogen decarboxylase (Q7WEN2; by sequence model)
- Bordetella parapertussis (strain 12822 / ATCC BAA-587 / NCTC 13253): hemE, Uroporphyrinogen decarboxylase (Q7W3B3; by sequence model)
- Bordetella pertussis (strain Tohama I / ATCC BAA-589 / NCTC 13251): hemE, Uroporphyrinogen decarboxylase (Q7VU41; by sequence model)
- Bordetella petrii (strain ATCC BAA-461 / DSM 12804 / CCUG 43448 / CIP 107267 / Se-1111R): hemE, Uroporphyrinogen decarboxylase (A9HY51; by sequence model)
- Bradyrhizobium diazoefficiens (strain JCM 10833 / BCRC 13528 / IAM 13628 / NBRC 14792 / USDA 110): hemE, Uroporphyrinogen decarboxylase (Q89SK1; by sequence model)
- Bradyrhizobium sp. (strain BTAi1 / ATCC BAA-1182): hemE, Uroporphyrinogen decarboxylase (A5EDY0; by sequence model)
- Bradyrhizobium sp. (strain ORS 278): hemE, Uroporphyrinogen decarboxylase (A4YPC0; by sequence model)
- Brucella abortus (strain 2308): hemE, Uroporphyrinogen decarboxylase (Q2YR07; by sequence model)
- Brucella abortus (strain S19): hemE, Uroporphyrinogen decarboxylase (B2S965; by sequence model)
- Brucella abortus biovar 1 (strain 9-941): hemE, Uroporphyrinogen decarboxylase (Q57AJ2; by sequence model)
- Brucella anthropi (strain ATCC 49188 / DSM 6882 / CCUG 24695 / JCM 21032 / LMG 3331 / NBRC 15819 / NCTC 12168 / Alc 37) (Ochrobactrum anthropi): hemE, Uroporphyrinogen decarboxylase (A6WX72; by sequence model)
- Brucella canis (strain ATCC 23365 / NCTC 10854 / RM-666): hemE, Uroporphyrinogen decarboxylase (A9M9E9; by sequence model)
- Brucella melitensis biotype 1 (strain ATCC 23456 / CCUG 17765 / NCTC 10094 / 16M): hemE, Uroporphyrinogen decarboxylase (Q8YJT1; by sequence model)
- Brucella melitensis biotype 2 (strain ATCC 23457): hemE, Uroporphyrinogen decarboxylase (C0RFV3; by sequence model)
- Brucella ovis (strain ATCC 25840 / 63/290 / NCTC 10512): hemE, Uroporphyrinogen decarboxylase (A5VT24; by sequence model)
- Brucella suis (strain ATCC 23445 / NCTC 10510): hemE, Uroporphyrinogen decarboxylase (B0CJG6; by sequence model)
- Brucella suis biovar 1 (strain 1330): hemE, Uroporphyrinogen decarboxylase (Q8FY24; by sequence model)
- Burkholderia cenocepacia (strain ATCC BAA-245 / DSM 16553 / LMG 16656 / NCTC 13227 / J2315 / CF5610) (Burkholderia cepacia (strain J2315)): hemE, Uroporphyrinogen decarboxylase (B4EEZ3; by sequence model)
- Burkholderia mallei (strain NCTC 10229): hemE, Uroporphyrinogen decarboxylase (A2S6J1; by sequence model)
- Burkholderia mallei (strain NCTC 10247): hemE, Uroporphyrinogen decarboxylase (A3MQK6; by sequence model)
- Burkholderia mallei (strain SAVP1): hemE, Uroporphyrinogen decarboxylase (A1V8S5; by sequence model)
- Burkholderia pseudomallei (strain 1106a): hemE, Uroporphyrinogen decarboxylase (A3P0Y4; by sequence model)
- Burkholderia pseudomallei (strain 668): hemE, Uroporphyrinogen decarboxylase (A3NF35; by sequence model)
- Burkholderia pseudomallei (strain K96243): hemE, Uroporphyrinogen decarboxylase (Q63PI5; by sequence model)
- Burkholderia thailandensis (strain ATCC 700388 / DSM 13276 / CCUG 48851 / CIP 106301 / E264): hemE, Uroporphyrinogen decarboxylase (Q2STF3; by sequence model)
- Burkholderia vietnamiensis (strain G4 / LMG 22486) (Burkholderia cepacia (strain R1808)): hemE, Uroporphyrinogen decarboxylase (A4JA40; by sequence model)
- Campylobacter concisus (strain 13826): hemE, Uroporphyrinogen decarboxylase (A7ZEJ7; by sequence model)
- Campylobacter curvus (strain 525.92): hemE, Uroporphyrinogen decarboxylase (A7GZU8; by sequence model)
- Campylobacter fetus subsp. fetus (strain 82-40): hemE, Uroporphyrinogen decarboxylase (A0RQV9; by sequence model)
- Campylobacter hominis (strain ATCC BAA-381 / DSM 21671 / CCUG 45161 / LMG 19568 / NCTC 13146 / CH001A): hemE, Uroporphyrinogen decarboxylase (A7I2S8; by sequence model)
- Campylobacter jejuni (strain RM1221): hemE, Uroporphyrinogen decarboxylase (Q5HTL9; by sequence model)
- Campylobacter jejuni subsp. doylei (strain ATCC BAA-1458 / RM4099 / 269.97): hemE, Uroporphyrinogen decarboxylase (A7H2D8; by sequence model)
- Campylobacter jejuni subsp. jejuni serotype O:2 (strain ATCC 700819 / NCTC 11168): hemE, Uroporphyrinogen decarboxylase (Q9PN54; by sequence model)
- Campylobacter jejuni subsp. jejuni serotype O:23/36 (strain 81-176): hemE, Uroporphyrinogen decarboxylase (A1W0M7; by sequence model)
- Campylobacter jejuni subsp. jejuni serotype O:6 (strain 81116 / NCTC 11828): hemE, Uroporphyrinogen decarboxylase (A8FMU8; by sequence model)
- Campylobacter lari (strain RM2100 / D67 / ATCC BAA-1060): hemE, Uroporphyrinogen decarboxylase (B9KFM9; by sequence model)
- Carboxydothermus hydrogenoformans (strain ATCC BAA-161 / DSM 6008 / Z-2901): hemE, Uroporphyrinogen decarboxylase (Q3AEU3; by sequence model)
- Caulobacter vibrioides (strain ATCC 19089 / CIP 103742 / CB 15) (Caulobacter crescentus): hemE, Uroporphyrinogen decarboxylase (P0CAX3; by sequence model)
- Caulobacter vibrioides (strain NA1000 / CB15N) (Caulobacter crescentus): hemE, Uroporphyrinogen decarboxylase (B8GW41)
- Cellvibrio japonicus (strain Ueda107) (Pseudomonas fluorescens subsp. cellulosa): hemE, Uroporphyrinogen decarboxylase (B3PDU1; by sequence model)
- Cereibacter sphaeroides (strain ATCC 17023 / DSM 158 / JCM 6121 / CCUG 31486 / LMG 2827 / NBRC 12203 / NCIMB 8253 / ATH 2.4.1.) (Rhodobacter sphaeroides): hemE, Uroporphyrinogen decarboxylase (P32920)
- Cereibacter sphaeroides (strain ATCC 17025 / ATH 2.4.3) (Rhodobacter sphaeroides): hemE, Uroporphyrinogen decarboxylase (A4WPZ2; by sequence model)
- Cereibacter sphaeroides (strain ATCC 17029 / ATH 2.4.9) (Rhodobacter sphaeroides): hemE, Uroporphyrinogen decarboxylase (A3PM71; by sequence model)
- Cereibacter sphaeroides (strain KD131 / KCTC 12085) (Rhodobacter sphaeroides): hemE, Uroporphyrinogen decarboxylase (B9KLM3; by sequence model)
- Chelativorans sp. (strain BNC1): hemE, Uroporphyrinogen decarboxylase (Q11CM8; by sequence model)
- Chlamydia abortus (strain DSM 27085 / S26/3) (Chlamydophila abortus): hemE, Uroporphyrinogen decarboxylase (Q5L510; by sequence model)
- Chlamydia caviae (strain ATCC VR-813 / DSM 19441 / 03DC25 / GPIC) (Chlamydophila caviae): hemE, Uroporphyrinogen decarboxylase (Q821R0; by sequence model)
- Chlamydia muridarum (strain MoPn / Nigg): hemE, Uroporphyrinogen decarboxylase (Q9PLH7; by sequence model)
- Chlamydia pneumoniae (Chlamydophila pneumoniae): hemE, Uroporphyrinogen decarboxylase (Q9Z716; by sequence model)
- Chlamydia trachomatis serovar A (strain ATCC VR-571B / DSM 19440 / HAR-13): hemE, Uroporphyrinogen decarboxylase (Q3KKU6; by sequence model)
- Chlamydia trachomatis serovar D (strain ATCC VR-885 / DSM 19411 / UW-3/Cx): hemE, Uroporphyrinogen decarboxylase (O84752; by sequence model)
- Chlamydia trachomatis serovar L2 (strain ATCC VR-902B / DSM 19102 / 434/Bu): hemE, Uroporphyrinogen decarboxylase (B0B8X3; by sequence model)
- Chlamydia trachomatis serovar L2b (strain UCH-1/proctitis): hemE, Uroporphyrinogen decarboxylase (B0BAK2; by sequence model)
- Chlorobaculum parvum (strain DSM 263 / NCIMB 8327) (Chlorobium vibrioforme subsp. thiosulfatophilum): hemE, Uroporphyrinogen decarboxylase (B3QL69; by sequence model)
- Chlorobaculum tepidum (strain ATCC 49652 / DSM 12025 / NBRC 103806 / TLS) (Chlorobium tepidum): hemE, Uroporphyrinogen decarboxylase (Q8KAW2; by sequence model)
- Chlorobium chlorochromatii (strain CaD3): hemE, Uroporphyrinogen decarboxylase (Q3AUB7; by sequence model)
- Chlorobium limicola (strain DSM 245 / NBRC 103803 / 6330): hemE, Uroporphyrinogen decarboxylase (B3EHV5; by sequence model)
- Chlorobium luteolum (strain DSM 273 / BCRC 81028 / 2530) (Pelodictyon luteolum): hemE, Uroporphyrinogen decarboxylase (Q3B1E7; by sequence model)
- Chlorobium phaeobacteroides (strain BS1): hemE, Uroporphyrinogen decarboxylase (B3EL29; by sequence model)
- Chlorobium phaeobacteroides (strain DSM 266 / SMG 266 / 2430): hemE, Uroporphyrinogen decarboxylase (A1BCW4; by sequence model)
- Chlorobium phaeovibrioides (strain DSM 265 / 1930) (Prosthecochloris vibrioformis (strain DSM 265)): hemE, Uroporphyrinogen decarboxylase (A4SGN6; by sequence model)
- Chloroflexus aggregans (strain MD-66 / DSM 9485): hemE, Uroporphyrinogen decarboxylase (B8G821; by sequence model)
- Chloroflexus aurantiacus (strain ATCC 29364 / DSM 637 / Y-400-fl): hemE, Uroporphyrinogen decarboxylase (B9LKR9; by sequence model)
- Chloroflexus aurantiacus (strain ATCC 29366 / DSM 635 / J-10-fl): hemE, Uroporphyrinogen decarboxylase (A9WIS6; by sequence model)
- Chloroherpeton thalassium (strain ATCC 35110 / GB-78): hemE, Uroporphyrinogen decarboxylase (B3QXB5; by sequence model)
- Christiangramia forsetii (strain DSM 17595 / CGMCC 1.15422 / KT0803) (Gramella forsetii): hemE, Uroporphyrinogen decarboxylase (A0M6C4; by sequence model)
- Chromobacterium violaceum (strain ATCC 12472 / DSM 30191 / JCM 1249 / CCUG 213 / NBRC 12614 / NCIMB 9131 / NCTC 9757 / MK): hemE, Uroporphyrinogen decarboxylase (Q7NZ00; by sequence model)
- Chromohalobacter israelensis (strain ATCC BAA-138 / DSM 3043 / CIP 106854 / NCIMB 13768 / 1H11) (Chromohalobacter salexigens): hemE, Uroporphyrinogen decarboxylase (Q1R1C8; by sequence model)
- Citrifermentans bemidjiense (strain ATCC BAA-1014 / DSM 16622 / JCM 12645 / Bem) (Geobacter bemidjiensis): hemE, Uroporphyrinogen decarboxylase (B5E7R1; by sequence model)
- Citrobacter koseri (strain ATCC BAA-895 / CDC 4225-83 / SGSC4696): hemE, Uroporphyrinogen decarboxylase (A8AKS6; by sequence model)
- Colwellia psychrerythraea (strain 34H / ATCC BAA-681) (Vibrio psychroerythus): hemE, Uroporphyrinogen decarboxylase (Q489Q8; by sequence model)
- Corynebacterium diphtheriae (strain ATCC 700971 / NCTC 13129 / Biotype gravis): hemE, Uroporphyrinogen decarboxylase (Q6NJJ4; by sequence model)
- Corynebacterium efficiens (strain DSM 44549 / YS-314 / AJ 12310 / JCM 11189 / NBRC 100395): hemE, Uroporphyrinogen decarboxylase (Q8FSD6; by sequence model)
- Corynebacterium glutamicum (strain ATCC 13032 / DSM 20300 / JCM 1318 / BCRC 11384 / CCUG 27702 / LMG 3730 / NBRC 12168 / NCIMB 10025 / NRRL B-2784 / 534): hemE, Uroporphyrinogen decarboxylase (Q8NT75; by sequence model)
- Corynebacterium glutamicum (strain R): hemE, Uroporphyrinogen decarboxylase (A4QB76; by sequence model)
- Coxiella burnetii (strain CbuG_Q212) (Coxiella burnetii (strain Q212)): hemE, Uroporphyrinogen decarboxylase (B6J229; by sequence model)
- Coxiella burnetii (strain CbuK_Q154) (Coxiella burnetii (strain Q154)): hemE, Uroporphyrinogen decarboxylase (B6J5G8; by sequence model)
- Coxiella burnetii (strain Dugway 5J108-111): hemE, Uroporphyrinogen decarboxylase (A9KCZ5; by sequence model)
- Coxiella burnetii (strain RSA 331 / Henzerling II): hemE, Uroporphyrinogen decarboxylase (A9NB09; by sequence model)
- Coxiella burnetii (strain RSA 493 / Nine Mile phase I): hemE, Uroporphyrinogen decarboxylase (Q83EP0; by sequence model)
- Crocosphaera subtropica (strain ATCC 51142 / BH68) (Cyanothece sp. (strain ATCC 51142)): hemE, Uroporphyrinogen decarboxylase (B1WVY1; by sequence model)
- Cronobacter sakazakii (strain ATCC BAA-894) (Enterobacter sakazakii): hemE, Uroporphyrinogen decarboxylase (A7MJ78; by sequence model)
- Cupriavidus metallidurans (strain ATCC 43123 / DSM 2839 / NBRC 102507 / CH34) (Ralstonia metallidurans): hemE, Uroporphyrinogen decarboxylase (Q1LHL3; by sequence model)
- Cupriavidus necator (strain ATCC 17699 / DSM 428 / KCTC 22496 / NCIMB 10442 / H16 / Stanier 337) (Ralstonia eutropha): hemE, Uroporphyrinogen decarboxylase (Q0K5N1; by sequence model)
- Cupriavidus pinatubonensis (strain JMP 134 / LMG 1197) (Cupriavidus necator (strain JMP 134)): hemE, Uroporphyrinogen decarboxylase (Q46VY4; by sequence model)
- Cytophaga hutchinsonii (strain ATCC 33406 / DSM 1761 / CIP 103989 / NBRC 15051 / NCIMB 9469 / D465): hemE, Uroporphyrinogen decarboxylase (Q11X05; by sequence model)
- Danio rerio (Zebrafish) (Brachydanio rerio): urod, Uroporphyrinogen decarboxylase (Q9PTS2; physiological direction left-to-right; by similarity)
- Dechloromonas aromatica (strain RCB): hemE, Uroporphyrinogen decarboxylase (Q47K40; by sequence model)
- Deinococcus radiodurans (strain ATCC 13939 / DSM 20539 / JCM 16871 / CCUG 27074 / LMG 4051 / NBRC 15346 / NCIMB 9279 / VKM B-1422 / R1): hemE, Uroporphyrinogen decarboxylase (Q9RV96; by sequence model)
- Delftia acidovorans (strain DSM 14801 / SPH-1): hemE, Uroporphyrinogen decarboxylase (A9BPZ7; by sequence model)
- Desulfotalea psychrophila (strain LSv54 / DSM 12343): hemE, Uroporphyrinogen decarboxylase (Q6ANR5; by sequence model)
- Dichelobacter nodosus (strain VCS1703A): hemE, Uroporphyrinogen decarboxylase (A5EX29; by sequence model)
- Dictyostelium discoideum (Social amoeba): hemE, Uroporphyrinogen decarboxylase (Q54DF9)
- Dinoroseobacter shibae (strain DSM 16493 / NCIMB 14021 / DFL 12): hemE, Uroporphyrinogen decarboxylase (A8LIJ7; by sequence model)
- Drosophila melanogaster (Fruit fly): Urod, Uroporphyrinogen decarboxylase (Q9V595; physiological direction left-to-right; by similarity)
- Drosophila virilis (Fruit fly): Urod, Uroporphyrinogen decarboxylase (O18601; physiological direction left-to-right; by similarity)
- Ectopseudomonas mendocina (strain ymp) (Pseudomonas mendocina): hemE, Uroporphyrinogen decarboxylase (A4XPQ6; by sequence model)
- Edwardsiella ictaluri (strain 93-146): hemE, Uroporphyrinogen decarboxylase (C5BHE8; by sequence model)
- Ehrlichia sennetsu (strain ATCC VR-367 / Miyayama) (Neorickettsia sennetsu): hemE, Uroporphyrinogen decarboxylase (Q2GCG4; by sequence model)
- Enterobacter sp. (strain 638): hemE, Uroporphyrinogen decarboxylase (A4W5C0; by sequence model)
- Erwinia tasmaniensis (strain DSM 17950 / CFBP 7177 / CIP 109463 / NCPPB 4357 / Et1/99): hemE, Uroporphyrinogen decarboxylase (B2VG77; by sequence model)
- Erythrobacter litoralis (strain HTCC2594): hemE, Uroporphyrinogen decarboxylase (Q2N6J8; by sequence model)
- Escherichia coli (strain 55989 / EAEC): hemE, Uroporphyrinogen decarboxylase (B7LA91; by sequence model)
- Escherichia coli (strain ATCC 8739 / DSM 1576 / NBRC 3972 / NCIMB 8545 / WDCM 00012 / Crooks): hemE, Uroporphyrinogen decarboxylase (B1IUQ0; by sequence model)
- Escherichia coli (strain K12 / DH10B): hemE, Uroporphyrinogen decarboxylase (B1XC00; by sequence model)
- Escherichia coli (strain K12 / MC4100 / BW2952): hemE, Uroporphyrinogen decarboxylase (C5A0T8; by sequence model)
- Escherichia coli (strain K12): hemE, Uroporphyrinogen decarboxylase (P29680; by sequence model)
- Escherichia coli (strain SE11): hemE, Uroporphyrinogen decarboxylase (B6I5K8; by sequence model)
- Escherichia coli (strain SMS-3-5 / SECEC): hemE, Uroporphyrinogen decarboxylase (B1LNU9; by sequence model)
- Escherichia coli (strain UTI89 / UPEC): hemE, Uroporphyrinogen decarboxylase (Q1R5W3; by sequence model)
- Escherichia coli O127:H6 (strain E2348/69 / EPEC): hemE, Uroporphyrinogen decarboxylase (B7UPF2; by sequence model)
- Escherichia coli O139:H28 (strain E24377A / ETEC): hemE, Uroporphyrinogen decarboxylase (A7ZUL3; by sequence model)
- Escherichia coli O157:H7: hemE, Uroporphyrinogen decarboxylase (Q8X6X5; by sequence model)
- Escherichia coli O157:H7 (strain EC4115 / EHEC): hemE, Uroporphyrinogen decarboxylase (B5Z093; by sequence model)
- Escherichia coli O17:K52:H18 (strain UMN026 / ExPEC): hemE, Uroporphyrinogen decarboxylase (B7NFT8; by sequence model)
- Escherichia coli O1:K1 / APEC: hemE, Uroporphyrinogen decarboxylase (A1AIG8; by sequence model)
- Escherichia coli O45:K1 (strain S88 / ExPEC): hemE, Uroporphyrinogen decarboxylase (B7MIY3; by sequence model)
- Escherichia coli O6:H1 (strain CFT073 / ATCC 700928 / UPEC): hemE, Uroporphyrinogen decarboxylase (Q8FB74; by sequence model)
- Escherichia coli O6:K15:H31 (strain 536 / UPEC): hemE, Uroporphyrinogen decarboxylase (Q0TA68; by sequence model)
- Escherichia coli O7:K1 (strain IAI39 / ExPEC): hemE, Uroporphyrinogen decarboxylase (B7NRT0; by sequence model)
- Escherichia coli O8 (strain IAI1): hemE, Uroporphyrinogen decarboxylase (B7M7Q6; by sequence model)
- Escherichia coli O81 (strain ED1a): hemE, Uroporphyrinogen decarboxylase (B7N2J9; by sequence model)
- Escherichia coli O9:H4 (strain HS): hemE, Uroporphyrinogen decarboxylase (A8A797; by sequence model)
- Escherichia fergusonii (strain ATCC 35469 / DSM 13698 / CCUG 18766 / IAM 14443 / JCM 21226 / LMG 7866 / NBRC 102419 / NCTC 12128 / CDC 0568-73): hemE, Uroporphyrinogen decarboxylase (B7LUK5; by sequence model)
- Flavobacterium johnsoniae (strain ATCC 17061 / DSM 2064 / JCM 8514 / BCRC 14874 / CCUG 350202 / NBRC 14942 / NCIMB 11054 / UW101) (Cytophaga johnsonae): hemE, Uroporphyrinogen decarboxylase (A5FLE7; by sequence model)
- Flavobacterium psychrophilum (strain ATCC 49511 / DSM 21280 / CIP 103535 / JIP02/86): hemE, Uroporphyrinogen decarboxylase (A6GVN8; by sequence model)
- Francisella philomiragia subsp. philomiragia (strain ATCC 25017 / CCUG 19701 / FSC 153 / O#319-036): hemE, Uroporphyrinogen decarboxylase (B0TWR0; by sequence model)
- Francisella tularensis subsp. holarctica (strain FTNF002-00 / FTA): hemE, Uroporphyrinogen decarboxylase (A7NEJ1; by sequence model)
- Francisella tularensis subsp. holarctica (strain LVS): hemE, Uroporphyrinogen decarboxylase (Q2A1G5; by sequence model)
- Francisella tularensis subsp. holarctica (strain OSU18): hemE, Uroporphyrinogen decarboxylase (Q0BK67; by sequence model)
- Francisella tularensis subsp. mediasiatica (strain FSC147): hemE, Uroporphyrinogen decarboxylase (B2SEW4; by sequence model)
- Francisella tularensis subsp. novicida (strain ATCC 15482 / CCUG 33449 / U112): hemE, Uroporphyrinogen decarboxylase (A0Q8F6; by sequence model)
- Francisella tularensis subsp. tularensis (strain FSC 198): hemE, Uroporphyrinogen decarboxylase (Q14K23; by sequence model)
- Francisella tularensis subsp. tularensis (strain SCHU S4 / Schu 4): hemE, Uroporphyrinogen decarboxylase (Q5NIM0; by sequence model)
- Francisella tularensis subsp. tularensis (strain WY96-3418): hemE, Uroporphyrinogen decarboxylase (A4IW07; by sequence model)
- Frankia casuarinae (strain DSM 45818 / CECT 9043 / HFP020203 / CcI3): hemE, Uroporphyrinogen decarboxylase (Q2JDD1; by sequence model)
- Geobacillus kaustophilus (strain HTA426): hemE, Uroporphyrinogen decarboxylase (Q5L284; by sequence model)
- Geobacillus sp. (strain WCH70): hemE, Uroporphyrinogen decarboxylase (C5D6M5; by sequence model)
- Geobacillus thermodenitrificans (strain NG80-2): hemE, Uroporphyrinogen decarboxylase (A4IKU7; by sequence model)
- Geobacter metallireducens (strain ATCC 53774 / DSM 7210 / GS-15): hemE, Uroporphyrinogen decarboxylase (Q39ZQ8; by sequence model)
- Geobacter sp. (strain M21): hemE, Uroporphyrinogen decarboxylase (C6E7R9; by sequence model)
- Geobacter sulfurreducens (strain ATCC 51573 / DSM 12127 / PCA): hemE, Uroporphyrinogen decarboxylase (Q746R5; by sequence model)
- Geotalea daltonii (strain DSM 22248 / JCM 15807 / FRC-32) (Geobacter daltonii): hemE, Uroporphyrinogen decarboxylase (B9M7T4; by sequence model)
- Geotalea uraniireducens (strain Rf4) (Geobacter uraniireducens): hemE, Uroporphyrinogen decarboxylase (A5GDW7; by sequence model)
- Gloeobacter violaceus (strain ATCC 29082 / PCC 7421): hemE, Uroporphyrinogen decarboxylase (Q7NEK2; by sequence model)
- Gloeothece citriformis (strain PCC 7424) (Cyanothece sp. (strain PCC 7424)): hemE, Uroporphyrinogen decarboxylase (B7KKW4; by sequence model)
- Gluconacetobacter diazotrophicus (strain ATCC 49037 / DSM 5601 / CCUG 37298 / CIP 103539 / LMG 7603 / PAl5): hemE, Uroporphyrinogen decarboxylase (A9HDX7; by sequence model)
- Gluconobacter oxydans (strain 621H) (Gluconobacter suboxydans): hemE, Uroporphyrinogen decarboxylase (Q5FS38; by sequence model)
- Granulibacter bethesdensis (strain ATCC BAA-1260 / CGDNIH1): hemE, Uroporphyrinogen decarboxylase (Q0BWA2; by sequence model)
- Hahella chejuensis (strain KCTC 2396): hemE, Uroporphyrinogen decarboxylase (Q2S9R0; by sequence model)
- Halalkalibacterium halodurans (strain ATCC BAA-125 / DSM 18197 / FERM 7344 / JCM 9153 / C-125) (Bacillus halodurans): hemE, Uroporphyrinogen decarboxylase (Q9KDL0; by sequence model)
- Halorhodospira halophila (strain DSM 244 / SL1) (Ectothiorhodospira halophila (strain DSM 244 / SL1)): hemE, Uroporphyrinogen decarboxylase (A1WVX2; by sequence model)
- Hamiltonella defensa subsp. Acyrthosiphon pisum (strain 5AT): hemE, Uroporphyrinogen decarboxylase (C4K8F9; by sequence model)
- Helicobacter acinonychis (strain Sheeba): hemE, Uroporphyrinogen decarboxylase (Q17W45; by sequence model)
- Helicobacter hepaticus (strain ATCC 51449 / 3B1): hemE, Uroporphyrinogen decarboxylase (Q7VF06; by sequence model)
- Helicobacter pylori (strain ATCC 700392 / 26695) (Campylobacter pylori): hemE, Uroporphyrinogen decarboxylase (O25325; by sequence model)
- Helicobacter pylori (strain DSM 105292 / G27): hemE, Uroporphyrinogen decarboxylase (B5Z6X6; by sequence model)
- Helicobacter pylori (strain HPAG1): hemE, Uroporphyrinogen decarboxylase (Q1CTS0; by sequence model)
- Helicobacter pylori (strain J99 / ATCC 700824) (Campylobacter pylori J99): hemE, Uroporphyrinogen decarboxylase (Q9ZLM8; by sequence model)
- Helicobacter pylori (strain P12): hemE, Uroporphyrinogen decarboxylase (B6JLI7; by sequence model)
- Helicobacter pylori (strain Shi470): hemE, Uroporphyrinogen decarboxylase (B2UTM1; by sequence model)
- Herminiimonas arsenicoxydans: hemE, Uroporphyrinogen decarboxylase (A4GAF0; by sequence model)
- Histophilus somni (strain 129Pt) (Haemophilus somnus): hemE, Uroporphyrinogen decarboxylase (Q0I5E2; by sequence model)
- Histophilus somni (strain 2336) (Haemophilus somnus): hemE, Uroporphyrinogen decarboxylase (B0US07; by sequence model)
- Hordeum vulgare (Barley): DCUP, Uroporphyrinogen decarboxylase (Q42855)
- Hydrogenobaculum sp. (strain Y04AAS1): hemE, Uroporphyrinogen decarboxylase (B4U9S4; by sequence model)
- Hydrogenovibrio crunogenus (strain DSM 25203 / XCL-2) (Thiomicrospira crunogena): hemE, Uroporphyrinogen decarboxylase (Q31JF4; by sequence model)
- Hyphomonas neptunium (strain ATCC 15444): hemE, Uroporphyrinogen decarboxylase (Q0BWA4; by sequence model)
- Idiomarina loihiensis (strain ATCC BAA-735 / DSM 15497 / L2-TR): hemE, Uroporphyrinogen decarboxylase (Q5QVW3; by sequence model)
- Jannaschia sp. (strain CCS1): hemE, Uroporphyrinogen decarboxylase (Q28KJ9; by sequence model)
- Janthinobacterium sp. (strain Marseille) (Minibacterium massiliensis): hemE, Uroporphyrinogen decarboxylase (A6T450; by sequence model)
- Klebsiella pneumoniae subsp. pneumoniae (strain ATCC 700721 / MGH 78578): hemE, Uroporphyrinogen decarboxylase (A6TGQ4; by sequence model)
- Klebsiella variicola (strain 342) (Klebsiella pneumoniae): hemE, Uroporphyrinogen decarboxylase (B5XYE1; by sequence model)
- Koribacter versatilis (strain Ellin345): hemE, Uroporphyrinogen decarboxylase (Q1ITV2; by sequence model)
- Legionella pneumophila (strain Corby): hemE, Uroporphyrinogen decarboxylase (A5IDL1; by sequence model)
- Legionella pneumophila (strain Lens): hemE, Uroporphyrinogen decarboxylase (Q5WV12; by sequence model)
- Legionella pneumophila (strain Paris): hemE, Uroporphyrinogen decarboxylase (Q5X3M4; by sequence model)
- Legionella pneumophila subsp. pneumophila (strain Philadelphia 1 / ATCC 33152 / DSM 7513): hemE, Uroporphyrinogen decarboxylase (Q5ZTY0; by sequence model)
- Leifsonia xyli subsp. xyli (strain CTCB07): hemE, Uroporphyrinogen decarboxylase (Q6AHF5; by sequence model)
- Listeria innocua serovar 6a (strain ATCC BAA-680 / CLIP 11262): hemE, Uroporphyrinogen decarboxylase (Q929G1; by sequence model)
- Listeria monocytogenes serotype 4a (strain HCC23): hemE, Uroporphyrinogen decarboxylase (B8DF98; by sequence model)
- Listeria monocytogenes serotype 4b (strain CLIP80459): hemE, Uroporphyrinogen decarboxylase (C1KXG7; by sequence model)
- Listeria monocytogenes serotype 4b (strain F2365): hemE, Uroporphyrinogen decarboxylase (Q71XF3; by sequence model)
- Listeria monocytogenes serovar 1/2a (strain ATCC BAA-679 / EGD-e): hemE, Uroporphyrinogen decarboxylase (Q8Y564; by sequence model)
- Listeria welshimeri serovar 6b (strain ATCC 35897 / DSM 20650 / CCUG 15529 / CIP 8149 / NCTC 11857 / SLCC 5334 / V8): hemE, Uroporphyrinogen decarboxylase (A0AKW5; by sequence model)
- Magnetococcus marinus (strain ATCC BAA-1437 / JCM 17883 / MC-1): hemE, Uroporphyrinogen decarboxylase (A0L3L1; by sequence model)
- Mannheimia succiniciproducens (strain KCTC 0769BP / MBEL55E): hemE, Uroporphyrinogen decarboxylase (Q65W70; by sequence model)
- Maricaulis maris (strain MCS10) (Caulobacter maris): hemE, Uroporphyrinogen decarboxylase (Q0AKD9; by sequence model)
- Marinobacter nauticus (strain ATCC 700491 / DSM 11845 / VT8) (Marinobacter aquaeolei): hemE, Uroporphyrinogen decarboxylase (A1TYW3; by sequence model)
- Mesorhizobium japonicum (strain LMG 29417 / CECT 9101 / MAFF 303099) (Mesorhizobium loti (strain MAFF 303099)): hemE, Uroporphyrinogen decarboxylase (Q98DY6; by sequence model)
- Methylibium petroleiphilum (strain ATCC BAA-1232 / LMG 22953 / PM1): hemE, Uroporphyrinogen decarboxylase (A2SC07; by sequence model)
- Methylobacillus flagellatus (strain ATCC 51484 / DSM 6875 / VKM B-1610 / KT): hemE, Uroporphyrinogen decarboxylase (Q1GXV8; by sequence model)
- Methylococcus capsulatus (strain ATCC 33009 / NCIMB 11132 / Bath): hemE, Uroporphyrinogen decarboxylase (Q60BY1; by sequence model)
- Microcystis aeruginosa (strain NIES-843 / IAM M-2473): hemE, Uroporphyrinogen decarboxylase (B0JL12; by sequence model)
- Mus musculus (Mouse): Urod, Uroporphyrinogen decarboxylase (P70697; physiological direction left-to-right; by similarity)
- Mycobacterium avium (strain 104): hemE, Uroporphyrinogen decarboxylase (A0QIL2; by sequence model)
- Mycobacterium bovis (strain ATCC BAA-935 / AF2122/97): hemE, Uroporphyrinogen decarboxylase (Q7TY47; by sequence model)
- Mycobacterium bovis (strain BCG / Pasteur 1173P2): hemE, Uroporphyrinogen decarboxylase (A1KM16; by sequence model)
- Mycobacterium bovis (strain BCG / Tokyo 172 / ATCC 35737 / TMC 1019): hemE, Uroporphyrinogen decarboxylase (C1AFD7; by sequence model)
- Mycobacterium leprae (strain Br4923): hemE, Uroporphyrinogen decarboxylase (B8ZQX2; by sequence model)
- Mycobacterium leprae (strain TN): hemE, Uroporphyrinogen decarboxylase (P46809; by sequence model)
